MNXR132128: reaction in the MetaNetX namespace

Reaction: 3,3'-diiodothyronine [side 1] = 3,3'-diiodothyronine [side 2]
Mass and charge balanced. Transport between compartments.

The same reaction in each source database:
- SABIO-RK 13551: 3,3'-Diiodothyronine [inside] <=> 3,3'-Diiodothyronine [outside]
